Target: hsa-miR-32-3p
Organism: Homo sapiens
Identifier: MIMAT0004505

Regulation collected from pathway and interaction resources:
- AR (Androgen receptor) regulates transcription of hsa-miR-32-3p [TransmiR; PMID 28598253]
- EGR1 (Early growth response protein 1) regulates transcription of hsa-miR-32-3p [TransmiR; PMID 20811575]
- MYC (Myc proto-oncogene protein) induces transcription of hsa-miR-32-3p [TransmiR; PMID 22431589]
- NFE2L2 (Nuclear factor erythroid 2-related factor 2) regulates transcription of hsa-miR-32-3p [TransmiR; PMID 22581777]
- NKX2-1 (Homeobox protein Nkx-2.1) induces transcription of hsa-miR-32-3p [TransmiR; PMID 23625920]
- TTF1 (Transcription termination factor 1) induces transcription of hsa-miR-32-3p [TransmiR; PMID 23625920]